Menaquinone biosynthesis in Wigglesworthia glossinidia brevipalpis

Class: Quinol/quinone metabolism

Sub-pathway: menaquinol from 1,4-dihydroxy-2-naphthoate
Step 2 of 2: Ubiquinone/menaquinone biosynthesis C-methyltransferase UbiE, gene ubiE (WIGBR1190), UniProt Q8D382, EC 2.1.1.163, 2.1.1.201
  a 2-demethylmenaquinol + S-adenosyl-L-methionine = a menaquinol + S-adenosyl-L-homocysteine + H(+) [RHEA:42640]
  a 2-methoxy-6-(all-trans-polyprenyl)benzene-1,4-diol + S-adenosyl-L-methionine = a 5-methoxy-2-methyl-3-(all-trans-polyprenyl)benzene-1,4-diol + S-adenosyl-L-homocysteine + H(+) [RHEA:28286]
  Function: Methyltransferase required for the conversion of demethylmenaquinol (DMKH2) to menaquinol (MKH2) and the conversion of 2-polyprenyl-6-methoxy-1,4-benzoquinol (DDMQH2) to 2-polyprenyl-3-methyl-6-methoxy-1,4-benzoquinol (DMQH2).
  Evidence for the pathway: by sequence model
